Richards2016 - Genome-scale metabolic reconstruction of Methanococcus maripaludis (iMR539) (BioModels BIOMD0000001099): Teichoic and Lipoteichoic Acids Biosynthesis
Organism: Methanococcus maripaludis
10 reactions and 1 gene.

1. myristoyl-lipoteichoic acid synthesis (n=24), linked, N-acetylglucosamine substituted (rxn10308[c0]), EC 2.7.8.-
   Myristoyllipoteichoic acid (n=24), linked, unsubstituted + 24 UDP-N-acetylglucosamine <=> 24 UDP + Myristoyllipoteichoic acid (n=24), linked, N-acetyl-D-glucosamine  (cytosol)
   Genes: MMP1423

2. anteisoheptadecanoyl-lipoteichoic acid synthesis (n=24), linked, N-acetylglucosamine substituted (rxn10311[c0]), EC 2.7.8.-
   24 UDP-N-acetylglucosamine + Anteisoheptadecanoyllipoteichoic acid (n=24), linked, unsubstituted <=> 24 UDP + Anteisoheptadecanoyllipoteichoic acid (n=24), linked, N-acetyl-D-glucosamine  (cytosol)
   Genes: MMP1423

3. isohexadecanoyl-lipoteichoic acid synthesis (n=24), linked, N-acetylglucosamine substituted (rxn10315[c0]), EC 2.7.8.-
   24 UDP-N-acetylglucosamine + Isohexadecanoyllipoteichoic acid (n=24), linked, unsubstituted <=> 24 UDP + Isohexadecanoyllipoteichoic acid (n=24), linked, N-acetyl-D-glucosamine  (cytosol)
   Genes: MMP1423

4. stearoyl-lipoteichoic acid synthesis (n=24), linked, N-acetylglucosamine substituted (rxn10309[c0]), EC 2.7.8.-
   24 UDP-N-acetylglucosamine + Stearoyllipoteichoic acid (n=24), linked, unsubstituted <=> 24 UDP + Stearoyllipoteichoic acid (n=24), linked, N-acetyl-D-glucosamine  (cytosol)
   Genes: MMP1423

5. palmitoyl-lipoteichoic acid synthesis (n=24), linked, N-acetylglucosamine substituted (rxn10307[c0]), EC 2.7.8.-
   24 UDP-N-acetylglucosamine + Palmitoyllipoteichoic acid (n=24), linked, unsubstituted <=> 24 UDP + Palmitoyllipoteichoic acid (n=24), linked, N-acetyl-D-glucosamine  (cytosol)
   Genes: MMP1423

6. isotetradecanoyl-lipoteichoic acid synthesis (n=24), linked, N-acetylglucosamine substituted (rxn10312[c0]), EC 2.7.8.-
   24 UDP-N-acetylglucosamine + Isotetradecanoyllipoteichoic acid (n=24), linked, unsubstituted <=> 24 UDP + Isotetradecanoyllipoteichoic acid (n=24), linked, N-acetyl-D-glucosamine  (cytosol)
   Genes: MMP1423

7. isoheptadecanoyl-lipoteichoic acid synthesis (n=24), linked, N-acetylglucosamine substituted (rxn10310[c0]), EC 2.7.8.-
   24 UDP-N-acetylglucosamine + Isoheptadecanoyllipoteichoic acid (n=24), linked, unsubstituted <=> 24 UDP + Isoheptadecanoyllipoteichoic acid (n=24), linked, N-acetyl-D-glucosamine  (cytosol)
   Genes: MMP1423

8. anteisopentadecanoyl-lipoteichoic acid synthesis (n=24), linked, N-acetylglucosamine substituted (rxn10314[c0]), EC 2.7.8.-
   24 UDP-N-acetylglucosamine + Anteisopentadecanoyllipoteichoic acid (n=24), linked, unsubstituted <=> 24 UDP + Anteisopentadecanoyllipoteichoic acid (n=24), linked, N-acetyl-D-glucosamine  (cytosol)
   Genes: MMP1423

9. UDP-N-acetylglucosamine:undecaprenylphosphate N-acetylglucosamine -1-phosphate transferase (rxn08040[c0]), EC 2.7.8.33
   UDP-N-acetylglucosamine + Undecaprenylphosphate <=> UMP + Undecaprenyl diphospho N-acetyl-glucosamine  (cytosol)
   Genes: MMP1423

10. isopentadecanoyl-lipoteichoic acid synthesis (n=24), linked, N-acetylglucosamine substituted (rxn10313[c0]), EC 2.7.8.-
   24 UDP-N-acetylglucosamine + Isopentadecanoyllipoteichoic acid (n=24), linked, unsubstituted <=> 24 UDP + Isopentadecanoyllipoteichoic acid (n=24), linked, N-acetyl-D-glucosamine  (cytosol)
   Genes: MMP1423